Pathway: tetrahydrofolate interconversion
Organism: Orientia tsutsugamushi (strain Boryong) (Rickettsia tsutsugamushi)

Class: One-carbon metabolism

Member: Bifunctional protein FolD, gene folD (OTBS_1842), UniProt A5CF58, EC 1.5.1.5, 3.5.4.9
  (6R)-5,10-methylene-5,6,7,8-tetrahydrofolate + NADP(+) = (6R)-5,10-methenyltetrahydrofolate + NADPH [RHEA:22812]
  (6R)-5,10-methenyltetrahydrofolate + H2O = (6R)-10-formyltetrahydrofolate + H(+) [RHEA:23700]
  Function: Catalyzes the oxidation of 5,10-methylenetetrahydrofolate to 5,10-methenyltetrahydrofolate and then the hydrolysis of 5,10-methenyltetrahydrofolate to 10-formyltetrahydrofolate.
  Evidence for the pathway: by sequence model
Member: Serine hydroxymethyltransferase, gene glyA (OTBS_0253), UniProt A5CCC4, EC 2.1.2.1
  (6R)-5,10-methylene-5,6,7,8-tetrahydrofolate + glycine + H2O = (6S)-5,6,7,8-tetrahydrofolate + L-serine [RHEA:15481]
  Cofactors: pyridoxal 5'-phosphate
  Location: Cytoplasm
  Evidence for the pathway: by sequence model
